Soyasaponin III (cpd21106) in ModelSEED biochemistry

formula C42H67O14, charge -1, mass 796.0; SMILES CC1(C)C[C@@H](O)[C@]2(C)CC[C@]3(C)C(=CC[C@@H]4[C@@]5(C)CC[C@H](O[C@@H]6O[C@H](C(=O)[O-])[C@@H](O)[C@H](O)[C@H]6O[C@@H]6O[C@H](CO)[C@H](O)[C@H](O)[C@H]6O)[C@](C)(CO)[C@@H]5CC[C@]43C)[C@@H]2C1; InChIKey OKIHRVKXRCAJFQ-AHBDIROXSA-M

Synonyms: (3beta,4beta,21alpha)-21,23-dihydroxyolean-12-en-3-yl (2-O-beta-D-galactopyranosyl)-beta-D-glucopyranosiduronate

KEGG C19865, G09018; MetaCyc CPD-13254; ChEBI 62911

Formed in:
- UDP-galactose + Soyasapogenol B 3-O-D-glucuronide <=> UDP + H+ + Soyasaponin III (rxn16599, EC 2.4.1.272)
- UDP-galactose + soyasapogenol B-3-O-beta-glucuronide <=> UDP + H+ + Soyasaponin III (rxn22774, EC 2.4.1.272)
- soyasapogenol B-3-O-beta-glucuronide + UDP-D-galactopyranose <=> UDP + H+ + Soyasaponin III (rxn41098, EC 2.4.1.272)
- Soyasapogenol B 3-O-D-glucuronide + UDP-D-galactopyranose <=> UDP + H+ + Soyasaponin III (rxn50007)
Consumed in:
- UDP-L-rhamnose + Soyasaponin III <=> UDP + H+ + Soyasaponin I (rxn16600, EC 2.4.1.273)